SLC25A35 (Homo sapiens): relations recorded in Comparative Toxicogenomics Database

SLC25A35 is affected by Lactic Acid [PMID 30851411]; N(alpha)-methyl-L-tryptophan [PMID 31054353]; all-trans-retinoic acid [PMID 23724009, 33167477]; aristolochic acid A [PMID 33212167]; arsenite(3-) [PMID 23974009]; benzo[a]pyrene [PMID 30157460]; bis(2-ethylhexyl) phthalate [PMID 31163220]; bisphenol A [PMID 25181051, 27685785, 31601247, 32156529, 33670352, 34947998]; cadmium atom [PMID 35301059]; nickel atom [PMID 24768652, 25583101]; sodium arsenite [PMID 29319823]; sunitinib [PMID 31533062].